A biochemical reaction

Equation:
9-cis-beta-Carotene + Oxygen <=> 9-cis-10'-Apo-beta-carotenal + beta-Ionone

Compounds:
Oxygen (C00007, O2)
beta-Ionone (C12287, C13H20O)
9-cis-beta-Carotene (C20484, C40H56)
9-cis-10'-Apo-beta-carotenal (C20692, C27H36O)

Substrate-product pairs:
9-cis-beta-Carotene / 9-cis-10'-Apo-beta-carotenal (RC01329)
beta-Ionone / 9-cis-beta-Carotene (RC01330)

Pathways:
Carotenoid biosynthesis (map00906)
Biosynthesis of secondary metabolites (map01110)

This reaction is 9-cis-beta-carotene:O2 oxidoreductase (9',10'-cleaving).
KEGG reaction R10557

Enzymes:
9-cis-beta-carotene 9',10'-cleaving dioxygenase (EC 1.13.11.68)

Orthologs:
9-cis-beta-carotene 9',10'-cleaving dioxygenase (CCD7, K17912): Arabidopsis CCD7

Cross-references:
RHEA: 34402
